Causal activity model. Organism: Homo sapiens.

1. cytokine activity, enabled by THPO [direct assay: PMID 7822271]
   input: MPL [PMID 37633268]
   occurs in: extracellular region [PMID 7822271]
   part of: thrombopoietin-mediated signaling pathway [PMID 15337790]
   directly positively regulates (+) step 2 (MPL thrombopoietin receptor activity) [direct assay: PMID 7822271]
2. thrombopoietin receptor activity, enabled by MPL [mutant phenotype: PMID 25538044]
   input: JAK2 [PMID 15899890]
   occurs in: plasma membrane [PMID 25538044]
   part of: thrombopoietin-mediated signaling pathway [PMID 37633268]
   directly positively regulates (+) step 3 (JAK2 protein tyrosine kinase activity) [mutant phenotype: PMID 25538044]
3. protein tyrosine kinase activity, enabled by JAK2 [direct assay: PMID 8007942]
   input: STAT5A [PMID 12529425]
   occurs in: cytoplasm [PMID 10502458]
   part of: thrombopoietin-mediated signaling pathway [PMID 15899890]
   directly positively regulates (+) step 4 (STAT5A DNA-binding transcription factor activity) [direct assay: PMID 8007942]
4. DNA-binding transcription factor activity, enabled by STAT5A [direct assay: PMID 10919676]
   occurs in: nucleus [PMID 9516478]
   part of: thrombopoietin-mediated signaling pathway [PMID 9122198]

Gene products: JAK2, MPL, STAT5A, THPO

Model: Thrombopoeitin-mediated signaling pathway (Human)